Organism: Methylorubrum extorquens (strain CM4 / NCIMB 13688) (Methylobacterium extorquens)

Member: Light-independent protochlorophyllide reductase iron-sulfur ATP-binding protein, gene bchL (Mchl_5280), UniProt B7KVV7, EC 1.3.7.7
  chlorophyllide a + oxidized 2[4Fe-4S]-[ferredoxin] + 2 ADP + 2 phosphate = protochlorophyllide a + reduced 2[4Fe-4S]-[ferredoxin] + 2 ATP + 2 H2O [RHEA:28202]
  Cofactors: [4Fe-4S] cluster
  Function: Component of the dark-operative protochlorophyllide reductase (DPOR) that uses Mg-ATP and reduced ferredoxin to reduce ring D of protochlorophyllide (Pchlide) to form chlorophyllide a (Chlide). This reaction is light-independent. The L component serves as a unique electron donor to the NB-component of the complex, and binds Mg-ATP.
  Evidence for the pathway: by sequence model

Pathway: bacteriochlorophyll biosynthesis (light-independent) (porphyrin-containing compound metabolism) in Methylorubrum extorquens (strain CM4 / NCIMB 13688) (Methylobacterium extorquens).
